Organism: Homo sapiens
EC: 2.4.2.10; 4.1.1.23

## Reactions catalysed
Fluorouracil + Phosphoribosyl pyrophosphate => 5-Fluorouridine monophosphate + Pyrophosphate

Enzyme or complex: Orotate phosphoribosyltransferase (Uridine 5'-monophosphate synthase, UMPS, UniProt P11172)